PAR-1-activating peptide
organism not stated, Comparative Toxicogenomics Database, MeSH C462999

Interactions in context:
- PAR-1-activating peptide binds to and results in increased activity of F2R protein (PMID 15037813)
